Curated chemical-gene interactions, Comparative Toxicogenomics Database (part 2 of 3)
Organism: Homo sapiens

- AKR1B1 mRNA affects the susceptibility to the compound (PMID 16365179)
- AKR1C1 mRNA affects the susceptibility to the compound (PMID 16365179)
- 2-(4-morpholinyl)-8-phenyl-4H-1-benzopyran-4-one inhibits the reaction [the compound results in increased phosphorylation of AKT1 protein] (PMID 31758290)
- AKT1 protein inhibits the reaction [the compound results in increased phosphorylation of and results in decreased activity of CDC25C protein] (PMID 15930307)
- AKT1 protein inhibits the reaction [the compound results in increased phosphorylation of and results in decreased activity of CDK1 protein] (PMID 15930307)
- AKT1 protein inhibits the reaction [the compound results in increased phosphorylation of CHEK2 protein] (PMID 15930307)
- ALDH1A3 mRNA affects the susceptibility to the compound (PMID 16365179)
- ANK2 mRNA affects the susceptibility to the compound (PMID 16365179)
- ANKRD1 mRNA affects the susceptibility to the compound (PMID 16365179)
- AP1S2 mRNA affects the susceptibility to the compound (PMID 16365179)
- APC mRNA affects the susceptibility to the compound (PMID 16365179)
- APEX1 protein mutant form results in increased susceptibility to the compound (PMID 19470598)
- APEX1 protein results in decreased susceptibility to the compound (PMID 12231548, 16243814)
- ARF1 mRNA affects the susceptibility to the compound (PMID 16365179)
- ARRDC2 mRNA affects the susceptibility to the compound (PMID 16365179)
- [the compound co-treated with Resveratrol] results in increased phosphorylation of ATM protein (PMID 23522185)
- [4-cyclohexylmethoxy-5-nitrosopyrimidine-2,6-diamine results in decreased activity of ATR] which results in increased susceptibility to the compound (PMID 21730979)
- 2-(4-morpholinyl)-8-phenyl-4H-1-benzopyran-4-one inhibits the reaction [the compound results in increased expression of AXIN2 mRNA] (PMID 31758290)
- [[Chlorpyrifos co-treated with decamethrin co-treated with polymarcine co-treated with Glyphosate] results in decreased susceptibility to the compound] which results in decreased expression of BAX mRNA (PMID 32800223)
- [[Chlorpyrifos co-treated with decamethrin co-treated with polymarcine co-treated with Glyphosate] results in decreased susceptibility to the compound] which results in decreased expression of BAX protein (PMID 32800223)
- the compound promotes the reaction [Verapamil results in increased expression of BAX protein] (PMID 30003979)
- [Verapamil co-treated with the compound] results in increased expression of BAX mRNA (PMID 30003979)
- [[Chlorpyrifos co-treated with decamethrin co-treated with polymarcine co-treated with Glyphosate] results in decreased susceptibility to the compound] which results in decreased expression of BBC3 mRNA (PMID 32800223)
- Resveratrol promotes the reaction [the compound results in decreased expression of BCL2 protein] (PMID 22530672)
- [the compound co-treated with Verapamil] results in decreased expression of BCL2 mRNA (PMID 30003979)
- [the compound co-treated with Verapamil] results in decreased expression of BCL2 protein (PMID 30003979)
- MGMT protein affects the reaction [BCL2L1 protein affects the susceptibility to the compound] (PMID 16405512)
- BCL2L11 mutant form inhibits the reaction [the compound results in increased cleavage of CASP9 protein] (PMID 26418950)
- pyrazolanthrone inhibits the reaction [the compound results in increased expression of BCL2L11 mRNA] (PMID 26418950)
- Thalidomide promotes the reaction [the compound results in increased expression of BECN1 protein] (PMID 19567134)
- [[Chlorpyrifos co-treated with decamethrin co-treated with polymarcine co-treated with Glyphosate] results in decreased susceptibility to the compound] which results in decreased expression of BIRC2 mRNA (PMID 32800223)
- XAF1 protein promotes the reaction [the compound results in decreased expression of BIRC5 protein] (PMID 28122345)
- BMP5 mRNA affects the susceptibility to the compound (PMID 16365179)
- BRCA2 protein results in decreased susceptibility to the compound (PMID 20028873)
- CADM1 mRNA affects the susceptibility to the compound (PMID 16365179)
- [the compound co-treated with Quercetin] results in increased expression of CASP12 protein (PMID 24126416)
- LINC00511 inhibits the reaction [the compound results in increased cleavage of CASP3 protein] (PMID 34328678)
- MAPK14 protein promotes the reaction [[[the compound results in decreased susceptibility to the compound] which affects the susceptibility to thymoquinone] which results in increased cleavage of CASP3 protein] (PMID 36176197)
- [Pyrimethamine co-treated with the compound] results in increased cleavage of CASP3 protein (PMID 19435820)
- [Quercetin co-treated with the compound] results in increased activity of CASP3 protein (PMID 20654599)
- [sanggenone C co-treated with the compound] results in increased expression of and results in increased cleavage of CASP3 protein (PMID 37346933)
- [the compound co-treated with Quercetin] results in increased activity of CASP3 protein (PMID 24126416)
- [the compound results in decreased susceptibility to the compound] inhibits the reaction [the compound results in increased cleavage of CASP3 protein] (PMID 36176197)
- [the compound results in decreased susceptibility to the compound] inhibits the reaction [thymoquinone results in increased cleavage of CASP3 protein] (PMID 36176197)
- [the compound results in decreased susceptibility to the compound] promotes the reaction [thymoquinone results in increased cleavage of CASP3 protein] (PMID 36176197)
- [[the compound results in decreased susceptibility to the compound] which affects the susceptibility to thymoquinone] which results in increased cleavage of CASP3 protein (PMID 36176197)
- [[Chlorpyrifos co-treated with decamethrin co-treated with polymarcine co-treated with Glyphosate] results in decreased susceptibility to the compound] which results in decreased expression of CASP8 mRNA (PMID 32800223)
- [[Chlorpyrifos co-treated with decamethrin co-treated with polymarcine co-treated with Glyphosate] results in decreased susceptibility to the compound] which results in decreased expression of CASP8 protein (PMID 32800223)
- [eckol co-treated with the compound] results in increased cleavage of CASP8 protein (PMID 21514314)
- [the compound co-treated with Quercetin] results in increased activity of CASP9 protein (PMID 24126416)
- CCL2 mRNA affects the susceptibility to the compound (PMID 16365179)
- CCN4 mRNA affects the susceptibility to the compound (PMID 16365179)
- [Resveratrol co-treated with the compound] results in increased expression of CCNB1 protein (PMID 23522185)
- 2-(4-morpholinyl)-8-phenyl-4H-1-benzopyran-4-one inhibits the reaction [the compound results in increased expression of CCND1 mRNA] (PMID 31758290)
- CCND1 mRNA affects the susceptibility to the compound (PMID 16365179)
- [the compound co-treated with Resveratrol] results in decreased expression of CCND1 protein (PMID 23522185)
- CD44 mRNA affects the susceptibility to the compound (PMID 16365179)
- the compound results in increased phosphorylation of and results in decreased activity of CDC25C protein (PMID 15930307)
- CDH13 mRNA affects the susceptibility to the compound (PMID 16365179)
- [the compound co-treated with Resveratrol] results in decreased phosphorylation of CDK1 protein (PMID 23522185)
- the compound results in increased phosphorylation of and results in decreased activity of CDK1 protein (PMID 15930307)
- [the compound co-treated with O(6)-benzylguanine] affects the localization of CDKN1A protein (PMID 20980775)
- [the compound co-treated with O(6)-benzylguanine] results in increased expression of CDKN1A protein (PMID 20980775)
- [the compound co-treated with O(6)-benzylguanine] results in decreased expression of CDKN1B protein (PMID 20980775)
- CDKN1C mRNA affects the susceptibility to the compound (PMID 16365179)
- CHD2 mRNA affects the susceptibility to the compound (PMID 16365179)
- [the compound co-treated with Resveratrol] results in increased phosphorylation of CHEK2 protein (PMID 23522185)
- XAF1 protein promotes the reaction [the compound results in increased phosphorylation of CHK1 protein] (PMID 28122345)
- COL1A1 mRNA affects the susceptibility to the compound (PMID 16365179)
- COX4I1 protein affects the susceptibility to the compound (PMID 20870728)
- CSF2 mRNA affects the susceptibility to the compound (PMID 16365179)
- CSGALNACT1 mRNA affects the susceptibility to the compound (PMID 16365179)
- CSRP2 protein results in decreased susceptibility to the compound (PMID 38744347)
- CSRP3 mRNA affects the susceptibility to the compound (PMID 16365179)
- 2-(4-morpholinyl)-8-phenyl-4H-1-benzopyran-4-one inhibits the reaction [the compound results in decreased phosphorylation of CTNNB1 protein] (PMID 31758290)
- the compound results in decreased phosphorylation of and affects the localization of CTNNB1 protein (PMID 31758290)
- CXCL1 mRNA affects the susceptibility to the compound (PMID 16365179)
- CXCL2 mRNA affects the susceptibility to the compound (PMID 16365179)
- [[Chlorpyrifos co-treated with decamethrin co-treated with polymarcine co-treated with Glyphosate] results in decreased susceptibility to the compound] which results in decreased expression of CYCS mRNA (PMID 32800223)
- [sanggenone C co-treated with the compound] results in increased expression of DAPK1 protein (PMID 37346933)
- DCT protein results in decreased susceptibility to the compound (PMID 15897911)
- DEF6 mRNA affects the susceptibility to the compound (PMID 16365179)
- DHRS3 mRNA affects the susceptibility to the compound (PMID 16365179)
- DHX37 mRNA affects the susceptibility to the compound (PMID 16365179)
- DMRTC2 mRNA affects the susceptibility to the compound (PMID 16365179)
- DNA2 mRNA affects the susceptibility to the compound (PMID 16365179)
- DYRK1B mRNA affects the susceptibility to the compound (PMID 16365179)
- EDNRA mRNA affects the susceptibility to the compound (PMID 16365179)
- EIF4A2 mRNA affects the susceptibility to the compound (PMID 16365179)
- ELMO1 mRNA affects the susceptibility to the compound (PMID 16365179)
- ETV1 mRNA affects the susceptibility to the compound (PMID 16365179)
- EXTL1 mRNA affects the susceptibility to the compound (PMID 16365179)
- FAM83D protein results in decreased susceptibility to the compound (PMID 35150198)
- FANCC mRNA affects the susceptibility to the compound (PMID 16365179)
- pyrazolanthrone affects the reaction [the compound results in increased expression of FASLG mRNA] (PMID 26418950)
- SB 203580 affects the reaction [the compound results in increased expression of FASLG mRNA] (PMID 26418950)
- FBXO32 mRNA affects the susceptibility to the compound (PMID 16365179)
- FHL2 mRNA affects the susceptibility to the compound (PMID 16365179)
- FOXF2 mRNA affects the susceptibility to the compound (PMID 16365179)
- FUT8 mRNA affects the susceptibility to the compound (PMID 16365179)
- GABRA2 mRNA affects the susceptibility to the compound (PMID 16365179)
- GALNT15 mRNA affects the susceptibility to the compound (PMID 16365179)
- GARNL3 mRNA affects the susceptibility to the compound (PMID 16365179)
- Resveratrol promotes the reaction [the compound results in increased expression of GFAP protein] (PMID 22530672)
- the compound promotes the reaction [Resveratrol results in increased expression of GFAP protein] (PMID 22530672)
- GFOD3P mRNA affects the susceptibility to the compound (PMID 16365179)
- GLRB mRNA affects the susceptibility to the compound (PMID 16365179)
- GOLGA8B mRNA affects the susceptibility to the compound (PMID 16365179)
- 2-(4-morpholinyl)-8-phenyl-4H-1-benzopyran-4-one inhibits the reaction [the compound results in increased phosphorylation of GSK3B protein] (PMID 31758290)
- [[Chlorpyrifos co-treated with decamethrin co-treated with polymarcine co-treated with Glyphosate] results in decreased susceptibility to the compound] which results in increased expression of GSTM1 mRNA (PMID 32800223)
- [the compound co-treated with Resveratrol] results in increased phosphorylation of H2AX protein (PMID 23522185)
- HHAT mRNA affects the susceptibility to the compound (PMID 16365179)
- HSPA1A mutant form results in increased susceptibility to [Quercetin co-treated with the compound] (PMID 24126416)
- HSPA1A mutant form results in increased susceptibility to the compound (PMID 24126416)
- HSPB1 mutant form results in increased susceptibility to [Quercetin co-treated with the compound] (PMID 24126416)
- HSPB1 mutant form results in increased susceptibility to the compound (PMID 24126416)
- IFIT1 mRNA affects the susceptibility to the compound (PMID 16365179)
- IGF2 mRNA affects the susceptibility to the compound (PMID 16365179)
- IL1R1 mRNA affects the susceptibility to the compound (PMID 16365179)
- IL24 protein results in increased susceptibility to the compound (PMID 19056673)
- MGMT protein promotes the reaction [IL24 protein results in increased susceptibility to the compound] (PMID 19056673)
- IL6 mRNA affects the susceptibility to the compound (PMID 16365179)
- INHBA mRNA affects the susceptibility to the compound (PMID 16365179)
- IPO4 mRNA affects the susceptibility to the compound (PMID 16365179)
- KCNAB2 mRNA affects the susceptibility to the compound (PMID 16365179)
- KRT8 mRNA affects the susceptibility to the compound (PMID 16365179)
- LBP mRNA affects the susceptibility to the compound (PMID 16365179)
- LIF mRNA results in increased susceptibility to the compound (PMID 16365179)
- LINC00511 inhibits the reaction [the compound results in increased cleavage of PARP1 protein] (PMID 34328678)
- LINC00511 results in decreased susceptibility to the compound (PMID 34328678)
- MIR126 mRNA inhibits the reaction [LINC00511 results in decreased susceptibility to the compound] (PMID 34328678)
- LINS1 mRNA affects the susceptibility to the compound (PMID 16365179)
- LMAN1L mRNA affects the susceptibility to the compound (PMID 16365179)
- LMTK2 mRNA affects the susceptibility to the compound (PMID 16365179)
- MALAT1 mRNA affects the susceptibility to the compound (PMID 16365179)
- Thalidomide promotes the reaction [the compound results in increased expression of MAP1LC3B protein] (PMID 19567134)
- [the compound results in decreased susceptibility to the compound] inhibits the reaction [the compound results in increased phosphorylation of MAPK1 protein] (PMID 36176197)
- [the compound results in decreased susceptibility to the compound] inhibits the reaction [thymoquinone results in increased phosphorylation of MAPK1 protein] (PMID 36176197)
- [the compound results in decreased susceptibility to the compound] inhibits the reaction [U 0126 results in decreased phosphorylation of MAPK1 protein] (PMID 36176197)
- [the compound results in decreased susceptibility to the compound] promotes the reaction [[thymoquinone co-treated with SB 203580] results in increased phosphorylation of MAPK1 protein] (PMID 36176197)
- [the compound results in decreased susceptibility to the compound] promotes the reaction [thymoquinone results in increased phosphorylation of MAPK1 protein] (PMID 36176197)
- MAPK14 protein promotes the reaction [[the compound results in decreased susceptibility to the compound] which affects the susceptibility to thymoquinone] (PMID 36176197)
- MAPK3 protein promotes the reaction [[the compound results in decreased susceptibility to the compound] which affects the susceptibility to thymoquinone] (PMID 36176197)
- MAPK3 protein promotes the reaction [[[the compound results in decreased susceptibility to the compound] which affects the susceptibility to thymoquinone] which results in increased expression of MGMT protein] (PMID 36176197)
- [the compound results in decreased susceptibility to the compound] inhibits the reaction [the compound results in increased phosphorylation of MAPK3 protein] (PMID 36176197)
- [the compound results in decreased susceptibility to the compound] inhibits the reaction [thymoquinone results in increased phosphorylation of MAPK3 protein] (PMID 36176197)
- [the compound results in decreased susceptibility to the compound] inhibits the reaction [U 0126 results in decreased phosphorylation of MAPK3 protein] (PMID 36176197)
- [the compound results in decreased susceptibility to the compound] promotes the reaction [[thymoquinone co-treated with SB 203580] results in increased phosphorylation of MAPK3 protein] (PMID 36176197)
- [the compound results in decreased susceptibility to the compound] promotes the reaction [thymoquinone results in increased phosphorylation of MAPK3 protein] (PMID 36176197)
- MASP1 mRNA affects the susceptibility to the compound (PMID 16365179)
- MECOM mRNA affects the susceptibility to the compound (PMID 16365179)
- MEG3 mRNA affects the susceptibility to the compound (PMID 16365179)
- MGMT mRNA results in decreased susceptibility to the compound (PMID 16365179)
- MGMT promoter modified form affects the susceptibility to the compound (PMID 15297393, 20167086)
- MGMT protein affects the susceptibility to the compound (PMID 15865885, 18430789)
- MGMT protein mutant form results in decreased susceptibility to [O(6)-(4-bromothenyl)guanine co-treated with the compound] (PMID 16075413)
- MGMT protein mutant form results in decreased susceptibility to [O(6)-benzylguanine co-treated with the compound] (PMID 15319033, 16432170)
- MGMT protein results in decreased susceptibility to [O(6)-benzylguanine co-treated with the compound] (PMID 15319033)
- MGMT protein results in decreased susceptibility to the compound (PMID 15758010, 15814657, 15833865)
- MGMT results in decreased susceptibility to the compound (PMID 9918549)
- O(6)-(4-bromothenyl)guanine inhibits the reaction [MGMT protein results in decreased susceptibility to the compound] (PMID 15486188)
- [O(6)-benzyl-2'-deoxyguanosine results in decreased activity of MGMT protein] which results in increased susceptibility to the compound (PMID 14506174)
- [O(6)-benzylguanine results in decreased activity of MGMT protein] which results in increased susceptibility to the compound (PMID 12538819, 14506174, 16405512)
- [the compound co-treated with U 0126] results in decreased expression of MGMT protein (PMID 36176197)
- [the compound results in decreased susceptibility to the compound] inhibits the reaction [SB 203580 results in decreased expression of MGMT protein] (PMID 36176197)
- [the compound results in decreased susceptibility to the compound] inhibits the reaction [the compound results in decreased expression of MGMT protein] (PMID 36176197)
- [the compound results in decreased susceptibility to the compound] inhibits the reaction [thymoquinone results in decreased expression of MGMT protein] (PMID 36176197)
- [the compound results in decreased susceptibility to the compound] inhibits the reaction [[U 0126 co-treated with the compound] results in decreased expression of MGMT protein] (PMID 36176197)
- [[the compound results in decreased susceptibility to the compound] which affects the susceptibility to thymoquinone] which results in increased expression of MGMT protein (PMID 36176197)
- [[the compound results in decreased susceptibility to the compound] which results in increased susceptibility to SB 203580] which results in increased expression of MGMT protein (PMID 36176197)
- [[the compound results in decreased susceptibility to the compound] which results in increased susceptibility to U 0126] which results in increased expression of MGMT protein (PMID 36176197)
- MGST2 mRNA affects the susceptibility to the compound (PMID 16365179)
- [sanggenone C co-treated with the compound] results in decreased expression of MIB1 protein (PMID 37346933)
- MLH1 protein affects the susceptibility to the compound (PMID 18430789)
- [the compound co-treated with O(6)-benzylguanine] affects the expression of MLH1 protein (PMID 20980775)
- MLPH mRNA affects the susceptibility to the compound (PMID 16365179)
- Resveratrol inhibits the reaction [the compound results in decreased expression of MMP9 protein] (PMID 22530672)
- methoxyamine promotes the reaction [MPG protein results in increased susceptibility to the compound] (PMID 15299078)
- MPG protein promotes the reaction [methoxyamine results in increased susceptibility to the compound] (PMID 21377995)
- MPG protein promotes the reaction [N-(oxo-5,6-dihydrophenanthridin-2-yl)-N,N-dimethylacetamide hydrochloride results in increased susceptibility to the compound] (PMID 21377995)
- MPG protein promotes the reaction [veliparib results in increased susceptibility to the compound] (PMID 21377995)
- MPG protein results in decreased susceptibility to the compound (PMID 16288039)
- MPG protein results in increased susceptibility to the compound (PMID 15299078, 16024643, 21377995)
- POLB protein inhibits the reaction [MPG protein promotes the reaction [methoxyamine results in increased susceptibility to the compound]] (PMID 21377995)
- MPST mRNA affects the susceptibility to the compound (PMID 16365179)
- MRCL3 mRNA affects the susceptibility to the compound (PMID 16365179)
- MSF mRNA affects the susceptibility to the compound (PMID 16365179)
- MSH2 protein affects the susceptibility to the compound (PMID 18430789)
- MSH2 results in decreased susceptibility to the compound (PMID 20025921)
- [the compound co-treated with O(6)-benzylguanine] affects the expression of MSH2 protein (PMID 20980775)
- MT1F mRNA affects the susceptibility to the compound (PMID 16365179)
- MT1X mRNA affects the susceptibility to the compound (PMID 16365179)
- MT2A mRNA affects the susceptibility to the compound (PMID 16365179)
- Resveratrol promotes the reaction [the compound results in decreased phosphorylation of MTOR protein] (PMID 22530672)
- MTURN mRNA affects the susceptibility to the compound (PMID 16365179)
- [[Chlorpyrifos co-treated with decamethrin co-treated with polymarcine co-treated with Glyphosate] results in decreased susceptibility to the compound] which results in increased expression of MVP mRNA (PMID 32800223)
- NBL1 mRNA affects the susceptibility to the compound (PMID 16365179)
- NFAT5 mRNA affects the susceptibility to the compound (PMID 16365179)
- NFIB mRNA affects the susceptibility to the compound (PMID 16365179)
- NFIX mRNA affects the susceptibility to the compound (PMID 16365179)
- NFKBIA mRNA results in increased susceptibility to the compound (PMID 16365179)
- the compound inhibits the reaction [TNF protein results in increased expression of NFKBIA mRNA] (PMID 17638900)
- NIN mRNA affects the susceptibility to the compound (PMID 16365179)
- NKD2 mRNA affects the susceptibility to the compound (PMID 16365179)
- NOTCH2NLA mRNA affects the susceptibility to the compound (PMID 16365179)
- NPAS2 mRNA affects the susceptibility to the compound (PMID 16365179)
- NPL mRNA affects the susceptibility to the compound (PMID 16365179)
- NR2F1 mRNA affects the susceptibility to the compound (PMID 16365179)
- P3H3 mRNA affects the susceptibility to the compound (PMID 16365179)
- PARP1 protein affects the susceptibility to [the compound co-treated with veliparib] (PMID 19825992)
- [sanggenone C co-treated with the compound] results in increased expression of and results in increased cleavage of PARP1 protein (PMID 37346933)
- PCDHB2 mRNA affects the susceptibility to the compound (PMID 16365179)
- PDE5A mRNA affects the susceptibility to the compound (PMID 16365179)
- PGM2 mRNA affects the susceptibility to the compound (PMID 16365179)
- PHC2 mRNA affects the susceptibility to the compound (PMID 16365179)
- PHLDA1 mRNA affects the susceptibility to the compound (PMID 16365179)
- PIK3C3 mRNA affects the susceptibility to the compound (PMID 16365179)
- PIK3CD mRNA affects the susceptibility to the compound (PMID 16365179)
- PITPNC1 mRNA affects the susceptibility to the compound (PMID 16365179)
- PKP3 mRNA affects the susceptibility to the compound (PMID 16365179)
- PLEKHG5 mRNA affects the susceptibility to the compound (PMID 16365179)
- [[Chlorpyrifos co-treated with decamethrin co-treated with polymarcine co-treated with Glyphosate] results in decreased susceptibility to the compound] which results in decreased expression of PMAIP1 mRNA (PMID 32800223)
- TP53 protein promotes the reaction [the compound results in increased expression of PMAIP1 mRNA] (PMID 17216584)
- [the compound co-treated with O(6)-benzylguanine] affects the expression of PMS1 protein (PMID 20980775)
- [the compound co-treated with O(6)-benzylguanine] affects the expression of PMS2 protein (PMID 20980775)
- POLB protein results in decreased susceptibility to the compound (PMID 16024643)
- POLG2 mRNA affects the susceptibility to the compound (PMID 16365179)
- POPDC3 mRNA affects the susceptibility to the compound (PMID 16365179)
- PREX1 mRNA affects the susceptibility to the compound (PMID 16365179)
- PRKAA2 mRNA affects the susceptibility to the compound (PMID 16365179)
- PRRX2 mRNA affects the susceptibility to the compound (PMID 16365179)
- PRSS12 mRNA affects the susceptibility to the compound (PMID 16365179)
- the compound inhibits the reaction [TNF protein results in increased expression of PTGS2 mRNA] (PMID 17638900)
- QPCT mRNA affects the susceptibility to the compound (PMID 16365179)
- RAB27B mRNA affects the susceptibility to the compound (PMID 16365179)
- [the compound co-treated with Resveratrol] results in increased phosphorylation of RB1 protein (PMID 23522185)
- RBM19 mRNA affects the susceptibility to the compound (PMID 16365179)
- RGCC mRNA affects the susceptibility to the compound (PMID 16365179)
- RGP1 mRNA affects the susceptibility to the compound (PMID 16365179)
- RHOBTB3 mRNA affects the susceptibility to the compound (PMID 16365179)
- RYK gene SNP affects the susceptibility to the compound (PMID 37242509)
- S1PR3 mRNA affects the susceptibility to the compound (PMID 16365179)
- SAT1 mRNA affects the susceptibility to the compound (PMID 16365179)
- SCAMP5 mRNA affects the susceptibility to the compound (PMID 16365179)
- SCN8A mRNA affects the susceptibility to the compound (PMID 16365179)
- SDC1 mRNA affects the susceptibility to the compound (PMID 16365179)
- SEMA3A mRNA affects the susceptibility to the compound (PMID 16365179)
- SERPINB1 mRNA affects the susceptibility to the compound (PMID 16365179)
- SF1 mRNA affects the susceptibility to the compound (PMID 16365179)
- SLC14A1 mRNA affects the susceptibility to the compound (PMID 16365179)
- SLC15A2 mRNA affects the susceptibility to the compound (PMID 16365179)
- SLC22A5 mRNA affects the susceptibility to the compound (PMID 16365179)
- SLPI mRNA affects the susceptibility to the compound (PMID 16365179)
- SOD2 mRNA affects the susceptibility to the compound (PMID 16365179)
- the compound inhibits the reaction [TNF protein results in increased expression of SOD2 mRNA] (PMID 17638900)
- SOX9 mRNA affects the susceptibility to the compound (PMID 16365179)
- the compound promotes the reaction [TP53 protein binds to SP1 protein] (PMID 29164620)
- SPARC mRNA affects the susceptibility to the compound (PMID 16365179)
- SPATA12 mRNA affects the susceptibility to the compound (PMID 16365179)
- SPEN mRNA affects the susceptibility to the compound (PMID 16365179)
- SQLE mRNA affects the susceptibility to the compound (PMID 16365179)
- ST3GAL1 mRNA affects the susceptibility to the compound (PMID 16365179)
- [Thimerosal co-treated with the compound] results in decreased phosphorylation of STAT3 protein (PMID 38325586)
- STC1 mRNA affects the susceptibility to the compound (PMID 16365179)
- STXBP6 mRNA affects the susceptibility to the compound (PMID 16365179)
- SYNPO2 mRNA affects the susceptibility to the compound (PMID 16365179)
- TAGLN mRNA affects the susceptibility to the compound (PMID 16365179)
- TBX3 mRNA affects the susceptibility to the compound (PMID 16365179)
- TCIM mRNA results in increased susceptibility to the compound (PMID 16365179)

Compound: Temozolomide (MeSH D000077204)
